Notch

Organism: Homo sapiens
Source: NetPath (Pathway Commons 12)

Steps (the source gives no order; links and order are inferred where one step's product is used by another):

Step 1: Transport
Moves between compartments (not named in the source): NOTCH1
Evidence (PubMed): 9244302, 9653148
Leads to: step 2

Step 2: Transport
Moves between compartments (not named in the source): NOTCH1
Evidence (PubMed): 10899933, 11518718

Step 3: Binding
Participants: SIN3A, HEY2
Evidence (PubMed): 11486045

Step 4: Binding
Participants: FHL1, RBPJ
Evidence (PubMed): 9418910, 14999091

Step 5: Binding
Participants: DTX1, EP300
Evidence (PubMed): 11564735

Step 6: Binding
Participants: CIR (CIRSR), RBPJ
Evidence (PubMed): 9874765

Step 7: Binding
Participants: SPEN, RBPJ
Evidence (PubMed): 12374742, 12594956

Step 8: Binding
Participants: PSEN1, NOTCH1
Evidence (PubMed): 10077672, 14622115

Step 9: Transport
Moves between compartments (not named in the source): STAT3
Evidence (PubMed): 15156153

Step 10: Transport
Moves between compartments (not named in the source): NOTCH2
Evidence (PubMed): 9244302

Step 11: Transport
Moves between compartments (not named in the source): NOTCH2
Evidence (PubMed): 11518718

Step 12: Transport
Moves between compartments (not named in the source): NOTCH4
Evidence (PubMed): 11518718

Step 13: Transport
Moves between compartments (not named in the source): NOTCH3
Evidence (PubMed): 11518718

Step 14: Binding
Participants: NCOR2, RBPJ
Evidence (PubMed): 12374742, 9694793

Step 15: Binding
Participants: NCOR1, RBPJ
Evidence (PubMed): 19165418, 9694793

Step 16: Binding
Participants: HDAC1, RBPJ
Evidence (PubMed): 9694793, 10364319

Step 17: Binding
Participants: MAGEA1, HDAC1
Evidence (PubMed): 15316101

Step 18: Binding
Participants: NCOR2, HDAC1
Evidence (PubMed): 9753732, 9694793

Step 19: Binding
Participants: NOTCH1, WDR12
Evidence (PubMed): 11827460

Step 20: Binding
Participants: NOTCH1, NOV (CCN3)
Evidence (PubMed): 12050162

Step 21: Transport
Reaction: NOTCH2:GSK3B [cytoplasm] => NOTCH2:GSK3B [Nucleus]
Where:
  NOTCH2:GSK3B = complex of NOTCH2, GSK3B
Evidence (PubMed): 12794074

Step 22: Transport
Moves between compartments (not named in the source): DLL1
Evidence (PubMed): 12794186

Step 23: Transport
Moves between compartments (not named in the source): NCOR2
Evidence (PubMed): 12589049

Step 24: Transport
Moves between compartments (not named in the source): RELA
Evidence (PubMed): 11884528

Step 25: Transport
Moves between compartments (not named in the source): NCOR1
Evidence (PubMed): 12589049, 11884528

Step 26: Binding
Participants: SMAD3, NOTCH1
Evidence (PubMed): 14638857

Step 27: Binding
Participants: DLL3, NOTCH1
Evidence (PubMed): 18676613, 21147753

Step 28: Binding
Participants: SKP1A, FBXW7
Evidence (PubMed): 11585921

Step 29: Binding
Participants: MAML1, NOTCH4
Evidence (PubMed): 11101851

Step 30: Binding
Participants: NOTCH3, MAML1
Evidence (PubMed): 11101851

Step 31: Binding
Participants: NOTCH2, MAML1
Evidence (PubMed): 11101851

Step 32: Binding
Participants: NOTCH1, MAML1
Evidence (PubMed): 11101851

Step 33: Binding
Participants: FBXW7, NOTCH4
Evidence (PubMed): 11585921, 18094723

Step 34: Binding
Participants: PCAF (KAT2B), SMAD1
Evidence (PubMed): 14500836

Step 35: Binding
Participants: LEF1, NOTCH1
Evidence (PubMed): 11604490

Step 36: Binding
Participants: HEY2, NCOR1
Evidence (PubMed): 11486045, 19995916

Step 37: Binding
Participants: RING1, FHL1
Evidence (PubMed): 15367343, 12545215, 14999091

Step 38: Binding
Participants: NOTCH1, ITCH
Evidence (PubMed): 10940313

Step 39: Binding
Participants: NUMB, ITCH
Evidence (PubMed): 12682059

Step 40: Binding
Participants: LCK:PIK3R2:PIK3R1 [Nucleus], NOTCH1
Where:
  LCK:PIK3R2:PIK3R1 = complex of LCK, PIK3R2, PIK3R1
Evidence (PubMed): 12682059, 14583609

Step 41: Binding
Participants: SKP2, TCF3
Evidence (PubMed): 14592976

Step 42: Binding
Participants: STAT3, JAK2
Evidence (PubMed): 19717737, 15156153

Step 43: Binding
Participants: HES5, JAK2
Evidence (PubMed): 15156153

Step 44: Binding
Participants: JAK2, HES1
Evidence (PubMed): 15156153, 20545770, 21078177

Step 45: Binding
Participants: STAT3, HES5
Evidence (PubMed): 15156153

Step 46: Binding
Participants: STAT3, HES1
Evidence (PubMed): 15156153

Step 47: Binding
Participants: PSEN2, NOTCH4
Evidence (PubMed): 11518718

Step 48: Binding
Participants: SNW1, NCOR2
Evidence (PubMed): 10644367, 10713164

Step 49: Binding
Participants: PSEN1, NOTCH4
Evidence (PubMed): 20361945, 11518718, 11090127

Step 50: Binding
Participants: PSEN2, NOTCH3
Evidence (PubMed): 20361945, 11518718, 11090127

Step 51: Binding
Participants: PSEN1, NOTCH3
Evidence (PubMed): 20361945, 11518718, 11090127

Step 52: Binding
Participants: PSEN2, NOTCH2
Evidence (PubMed): 20361945, 11518718, 11544033, 11090127

Step 53: Binding
Participants: PSEN1, NOTCH2
Evidence (PubMed): 11518718, 19723764

Step 54: Binding
Participants: PSEN2, NOTCH1
Evidence (PubMed): 20361945, 10497236, 11518718, 11090127

Step 55: Binding
Participants: NOTCH2, GSK3B
Evidence (PubMed): 12794074

Step 56: Binding
Participants: DLL1, PSEN1
Evidence (PubMed): 12794186

Step 57: Binding
Participants: ASCL1, EP300
Evidence (PubMed): 11564735

Step 58: Binding
Participants: NOTCH1, EP300
Evidence (PubMed): 11604511

Step 59: Binding
Participants: RBPJ:NOTCH4 [Nucleus], MAML3
Where:
  RBPJ:NOTCH4 = complex of RBPJ, NOTCH4
Evidence (PubMed): 20361945, 19995916, 12370315

Step 60: Binding
Participants: RBPJ:NOTCH4 [Nucleus], MAML2
Evidence (PubMed): 20361945, 19995916, 12370315

Step 61: Binding
Participants: NOTCH1, DTX1
Evidence (PubMed): 11564735, 11869684, 11731257

Step 62: Binding
Participants: NOTCH1, NUMB
Evidence (PubMed): 12682059, 8755477

Step 63: Binding
Participants: NFKB1, NOTCH1
Evidence (PubMed): 11418662, 8642313

Step 64: Binding
Participants: NOTCH1, FBXW7
Evidence (PubMed): 11461910, 11425854

Step 65: Binding
Participants: NOTCH1, MEF2C
Evidence (PubMed): 10082551

Step 66: Binding
Participants: APP, NUMBL
Evidence (PubMed): 12011466

Step 67: Binding
Participants: APP, NUMB
Evidence (PubMed): 12011466

Step 68: Binding
Participants: NOTCH1, YY1
Evidence (PubMed): 12913000

Step 69: Binding
Participants: CIR (CIRSR), SAP30
Evidence (PubMed): 12223465, 9874765

Step 70: Binding
Participants: HDAC2, CIR (CIRSR)
Evidence (PubMed): 12223465, 10644367, 9874765

Step 71: Binding
Participants: NOTCH3, PCAF (KAT2B)
Evidence (PubMed): 11404076

Step 72: Binding
Participants: MAML3, NOTCH4
Evidence (PubMed): 12370315

Step 73: Binding
Participants: NOTCH3, MAML3
Evidence (PubMed): 12370315

Step 74: Binding
Participants: NOTCH3, MAML2
Evidence (PubMed): 12370315

Step 75: Binding
Participants: NOTCH1, SNW1
Evidence (PubMed): 10713164, 11404076

Step 76: Binding
Participants: NOTCH2, MAML3
Evidence (PubMed): 12370315

Step 77: Binding
Participants: NOTCH2, MAML2
Evidence (PubMed): 12370315

Step 78: Binding
Participants: NOTCH1, MAML3
Evidence (PubMed): 12370315

Step 79: Binding
Participants: NOTCH1, MAML2
Evidence (PubMed): 12370315

Step 80: Binding
Participants: AKT1, PIK3R1
Evidence (PubMed): 16507111, 16799564

Step 81: Binding
Participants: MAML3, NOTCH3:RBPJ [Nucleus]
Where:
  NOTCH3:RBPJ = complex of NOTCH3, RBPJ
Evidence (PubMed): 20361945, 19995916, 12370315

Step 82: Binding
Participants: NOTCH4, RBPJ
Evidence (PubMed): 15187023, 11518718, 18836481

Step 83: Binding
Participants: BLOC1S1, NOTCH1
Evidence (PubMed): 10747963

Step 84: Binding
Participants: NOTCH1, PCAF (KAT2B)
Evidence (PubMed): 10747963

Step 85: Binding
Participants: JAG1, NOTCH1
Evidence (PubMed): 11006133

Step 86: Binding
Participants: DLL1, NOTCH1
Evidence (PubMed): 18676613, 11006133

Step 87: Binding
Participants: NOTCH3, DLL1
Evidence (PubMed): 17143535, 11006133

Step 88: Binding
Participants: NOTCH3, SNW1
Evidence (PubMed): 10713164, 11404076

Step 89: Binding
Participants: SNW1, RBPJ
Evidence (PubMed): 12374742, 10713164

Step 90: Binding
Participants: HES1, HES6
Evidence (PubMed): 17586813, 10851137

Step 91: Binding
Participants: NOTCH3, JAG1
Evidence (PubMed): 18632624, 11006133

Step 92: Binding
Participants: NUMBL, NOTCH1
Evidence (PubMed): 9169836, 17116748

Step 93: Binding
Participants: JAG2, NOTCH2
Evidence (PubMed): 18458347, 10958687

Step 94: Binding
Participants: JAG1, NOTCH2
Evidence (PubMed): 10958687, 10934472

Step 95: Binding
Participants: NOTCH2, DLL1
Evidence (PubMed): 10958687, 10934472

Step 96: Binding
Participants: NOTCH3, JAG2
Evidence (PubMed): 17081781, 10383933, 11006133

Step 97: Binding
Participants: NOTCH1, PSEN1
Evidence (PubMed): 10077672, 14622115

Step 98: Binding
Participants: NOTCH3:RBPJ [Nucleus], MAML2
Evidence (PubMed): 20361945, 19995916, 12370315

Step 99: Binding
Participants: NOTCH3, RBPJ
Evidence (PubMed): 11518718, 10433920

Step 100: Binding
Participants: MAML3, NOTCH2:RBPJ [Nucleus]
Where:
  NOTCH2:RBPJ = complex of NOTCH2, RBPJ
Evidence (PubMed): 20361945, 19995916, 12370315

Step 101: Binding
Participants: MAML2, NOTCH2:RBPJ [Nucleus]
Evidence (PubMed): 20361945, 19995916, 12370315

Step 102: Binding
Participants: NOTCH2, RBPJ
Evidence (PubMed): 9032325, 11518718

Step 103: Binding
Participants: NOTCH1:RBPJ [Nucleus], MAML1
Where:
  NOTCH1:RBPJ = complex of NOTCH1, RBPJ
Evidence (PubMed): 20361945, 12644465, 19995916

Step 104: Binding
Participants: NOTCH1, RBPJ
Evidence (PubMed): 8749394, 7566092

Step 105: Binding
Participants: NOTCH1:RBPJ [Nucleus], MAML3
Evidence (PubMed): 20361945, 19995916, 12370315

Step 106: Binding
Participants: NOTCH1:RBPJ [Nucleus], MAML2
Evidence (PubMed): 20361945, 19995916, 12370315

Step 107: Binding
Participants: NOTCH1, PCAF (KAT2B):EP300:SMAD1 [Nucleus]
Where:
  PCAF (KAT2B):EP300:SMAD1 = complex of PCAF (KAT2B), EP300, SMAD1
Evidence (PubMed): 14500836

Step 108: Binding
Participants: JAG2, NOTCH1
Evidence (PubMed): 11006133

Step 109: Binding
Participants: MAML2, NOTCH4
Evidence (PubMed): 12370315

Step 110: Binding
Participants: CNTN1, NOTCH2
Evidence (PubMed): 14567914

Step 111: Binding
Participants: CNTN1, NOTCH1
Evidence (PubMed): 14567914

Step 112: Binding
Participants: NOTCH4, DLL4
Evidence (PubMed): 12814948, 11739188

Step 113: Binding
Participants: HES1, HEY2
Evidence (PubMed): 11486045, 12548545

Step 114
Reaction: JAG1 => JAG1 {glycosylated residue}
Enzyme or catalyst: POFUT1
Evidence (PubMed): 12036964

Step 115: Phosphorylation
Reaction: SRC => SRC {O4'-phospho-L-tyrosine at 416}

Step 116: Protein cleavage
Reaction: NOTCH4 => NOTCH4 {V at 1467}
Enzyme or catalyst: APH1A:PSENEN:PSEN1:NCSTN:APH1B:PSEN2
Where:
  APH1A:PSENEN:PSEN1:NCSTN:APH1B:PSEN2 = complex of APH1A, PSENEN, PSEN1, NCSTN, APH1B, PSEN2
Evidence (PubMed): 11518718

Step 117: Protein cleavage
Reaction: APP => APP
Enzyme or catalyst: APH1A:PSENEN:PSEN1:NCSTN:APH1B:PSEN2
Evidence (PubMed): 12011466

Step 118
Reaction: DLL1 => DLL1 {glycosylated residue}
Enzyme or catalyst: POFUT1
Evidence (PubMed): 12036964

Step 119: Ubiquitination
Reaction: TCF3 => TCF3 {ubiquitinated lysine}
Enzyme or catalyst: SKP1A:RBX1:CUL1:SKP2
Where:
  SKP1A:RBX1:CUL1:SKP2 = complex of SKP1A, RBX1, CUL1, SKP2
Evidence (PubMed): 14592976

Step 120
Reaction: JAG1 => JAG1 {glycosylated residue}
Enzyme or catalyst: MFNG
Evidence (PubMed): 12036964

Step 121: Protein cleavage
Reaction: JAG2 => JAG2 {V at 1093}
Enzyme or catalyst: APH1A:PSENEN:PSEN1:NCSTN:APH1B:PSEN2
Evidence (PubMed): 12551931

Step 122
Reaction: NOTCH2 => NOTCH2 {glycosylated residue}
Enzyme or catalyst: MFNG
Evidence (PubMed): 11346656

Step 123: Ubiquitination
Reaction: NOTCH1 => NOTCH1 {ubiquitinated lysine}
Enzyme or catalyst: ITCH:NUMB
Where:
  ITCH:NUMB = complex of ITCH, NUMB
Evidence (PubMed): 12682059

Step 124: Phosphorylation
Reaction: NOTCH2 => NOTCH2 {O-phospho-L-threonine at 2068, O-phospho-L-serine at 2070, O-phospho-L-serine at 2093, O-phospho-L-threonine at 2074}
Enzyme or catalyst: GSK3B
Evidence (PubMed): 12794074

Step 125: Protein cleavage
Reaction: NOTCH3 => NOTCH3 {V at 1662}
Enzyme or catalyst: APH1A:PSENEN:PSEN1:NCSTN:APH1B:PSEN2
Evidence (PubMed): 11518718

Step 126
Reaction: NOTCH2 => NOTCH2 {glycosylated residue}
Enzyme or catalyst: LFNG
Evidence (PubMed): 11346656, 10934472

Step 127: Protein cleavage
Reaction: NOTCH1 => NOTCH1 {A at 1720, V at 1721}
Enzyme or catalyst: ADAM17
Evidence (PubMed): 10882063

Step 128: Ubiquitination
Reaction: NOTCH4 => NOTCH4 {ubiquitinated lysine}
Enzyme or catalyst: SKP1A:FBXW7:CUL1
Where:
  SKP1A:FBXW7:CUL1 = complex of SKP1A, FBXW7, CUL1
Evidence (PubMed): 11585921

Step 129: Phosphorylation
Reaction: TCF3 => TCF3 {phosphorylated}
Enzyme or catalyst: MAPK1
Evidence (PubMed): 14592976

Step 130
Reaction: DLL1 => DLL1 {glycosylated residue}
Enzyme or catalyst: MFNG
Evidence (PubMed): 12036964

Step 131: Protein cleavage
Reaction: DLL1 => DLL1 {V at 565}
Enzyme or catalyst: APH1A:PSENEN:PSEN1:NCSTN:APH1B:PSEN2
Evidence (PubMed): 12551931

Step 132: Protein cleavage
Reaction: NOTCH1 => NOTCH1 {R at 1664, E at 1665}
Enzyme or catalyst: FURIN
Evidence (PubMed): 19379690, 9653148

Step 133
Reaction: NOTCH1 => NOTCH1 {glycosylated residue}
Enzyme or catalyst: POFUT1
Evidence (PubMed): 12697902

Step 134: Protein cleavage
Reaction: NOTCH1 => NOTCH1
Enzyme or catalyst: APH1A:PSENEN:PSEN1:NCSTN:APH1B:PSEN2
Evidence (PubMed): 11408475

Step 135: Protein cleavage
Reaction: DLL1 => DLL1
Enzyme or catalyst: ADAM10
Evidence (PubMed): 12794186

Step 136: Protein cleavage
Reaction: NOTCH2 => NOTCH2
Enzyme or catalyst: APH1A:PSENEN:PSEN1:NCSTN:APH1B:PSEN2
Evidence (PubMed): 11518718

Step 137
Reaction: NOTCH1 => NOTCH1 {glycosylated residue}
Enzyme or catalyst: LFNG
Evidence (PubMed): 10934472

Step 138: Ubiquitination
Reaction: NOTCH1 => NOTCH1 {ubiquitinated lysine}
Enzyme or catalyst: SKP1A:FBXW7:CUL1
Evidence (PubMed): 11585921, 11425854, 11461910

Step 139: Phosphorylation
Reaction: TCF3 => TCF3 {phosphorylated}
Enzyme or catalyst: MAPK3
Evidence (PubMed): 14592976

Participating genes (76): ADAM10, ADAM17, AKT1, APH1A, APH1B, APP, ASCL1, BLOC1S1, CCN3, CIRSR, CNTN1, CUL1, DLL1, DLL3, DLL4, DTX1, EP300, FBXW7, FHL1, FURIN, GSK3B, HDAC1, HDAC2, HES1, HES5, HES6, HEY2, ITCH, JAG1, JAG2, JAK2, KAT2B, LCK, LEF1, LFNG, MAGEA1, MAML1, MAML2, MAML3, MAPK1, MAPK3, MEF2C, MFNG, NCOR1, NCOR2, NCSTN, NFKB1, NOTCH1, NOTCH2, NOTCH3, NOTCH4, NUMB, NUMBL, PIK3R1, PIK3R2, POFUT1, PSEN1, PSEN2, PSENEN, RBPJ, RBX1, RELA, RING1, SAP30, SIN3A, SKP1, SKP2, SMAD1, SMAD3, SNW1, SPEN, SRC, STAT3, TCF3, WDR12, YY1